sdccag8 (ZFIN:ZDB-GENE-090313-318)
Organism: Danio rerio
Type: Gene Ontology causal activity model

Annotated activities:
- sdccag8 acts causally upstream of or within chordate embryonic development [PMID 20835237]